Mechanistic framework by which sleep apnea lowers the threshold for cognitive impairment
A HIF1a-Dependent Pro-Oxidant State Disrupts Synaptic Plasticity and Impairs Spatial Memory in Response to Intermittent Hypoxia. Alejandra Arias-Cavieres, et al. eNeuro. 2020 May-Jun;7(3):ENEURO.0024-20.2020. PMC7363479, Figure 6

A mechanistic framework by which sleep apnea lowers the threshold for cognitive impairment. Schematic synthesizing our findings into a pathway by which IH promotes a pro-oxidant state in the hippocampus that impairs NMDAr-dependent plasticity and spatial memory.

Text mining of the figure suggests these Homo sapiens genes: CGA, LHB, GRIN1, GRIN2A, GRIN2D, GRIN2B, GRIN2C, GRIN3A, GRIN3B
